Reaction: NAD+ + L-Arogenate <-> NADH + H+ + L-Tyrosine + CO2 (SABIO-RK)

Pseudomonas aeruginosa: arogenate dehydrogenase (EC 1.3.1.43). Source: Dual enzymatic routes to L-tyrosine and L-phenylalanine via pretyrosine in Pseudomonas aeruginosa (PMID 407230).
  - L-Arogenate + NAD+ => H+ + NADH + CO2 + L-Tyrosine; rate law Competitive product inhibition; pH 7.9; concentration(NAD+) 0.0005 M, Ki(L-Tyrosine) 4e-05 M, concentration(L-Arogenate) 0.0005 M